rod shape-determining protein MreC (mreC, PA4480)

Organism: Pseudomonas aeruginosa PAO1
Location: Outer Membrane Vesicle
General function: FtsZ-dependent cytokinesis, regulation of cell shape

Gene Ontology
Component: Gram-negative-bacterium-type cell wall
Process: FtsZ-dependent cytokinesis; regulation of cell shape